Organism: Bacillus subtilis 168
Source: CoryneRegNet 7

Targets (1):
Operon starting at BSU_26590
  - blt (BSU_26590), efflux transporter (promiscuous, acetylated polyamines efflux): site TTGACTATACGGTAACCATATACCTTATGAT, experimental (DBTBS), PMID 7608059

Regulon: bltR regulon
Regulator gene: BSU_26580, transcriptional regulator (polyamine metabolism)
